Relations between molecules in a Homo sapiens pathway from PathBank.
These relations were computed from reaction records, so a cited paper may support only one of the underlying steps.

Each of ABCC8, ABCC9, KCNA5, KCND3, KCNE1, KCNE2, KCNH2, KCNIP2, KCNJ11, KCNJ2, KCNJ3, KCNJ4, KCNJ5, KCNJ8, KCNK1, KCNQ1 catalyses a step that precedes the step catalysed by ATP1A1, ATP1A2, ATP1A3, ATP1A4, ATP1B1, ATP1B2, ATP1B3, FXYD2 [PMID 2430951, 2477373, 2559024, 2838329, 8798450, 8918259 and 64 more]; HCN4.
Each of ALG10B, SNTA1, SNTB1, SNTB2 catalyses a step that precedes the step catalysed by ATP1A1, ATP1A2, ATP1A3, ATP1A4, ATP1B1, ATP1B2, ATP1B3, FXYD2, HCN4.
Each of ATP1A1, ATP1A2, ATP1A3, ATP1A4, ATP1B1, ATP1B2, ATP1B3, FXYD2 catalyses a step that precedes the step catalysed by ABCC8, ABCC9, KCNA5, KCND3, KCNE1, KCNE2, KCNH2, KCNIP2, KCNJ11, KCNJ2, KCNJ3, KCNJ4, KCNJ5, KCNJ8, KCNK1, KCNQ1 [PMID 2430951, 2477373, 2559024, 2838329, 8798450, 8918259 and 64 more]; ALG10B, SNTA1, SNTB1, SNTB2; DLG1, SCN5A, SCNN1A, SCNN1B, SCNN1D, SCNN1G [PMID 1309946, 1325650, 2430951, 2477373, 2559024, 2838329 and 51 more]; SLC8A1 [PMID 1374913, 2430951, 2477373, 2559024, 2838329, 8021246 and 12 more].
Each of CACNA1C, CACNA2D2, CACNB1, TRPV5 catalyses a step that precedes the step catalysed by RYR2; SLC8A1 [PMID 1309948, 1374913, 2457808, 2844759, 5961668, 6218823 and 54 more].
Each of CACNA1G, CACNA1H catalyses a step that precedes the step catalysed by RYR2, SLC8A1.
Each of DLG1, SCN5A, SCNN1A, SCNN1B, SCNN1D, SCNN1G catalyses a step that precedes the step catalysed by ATP1A1, ATP1A2, ATP1A3, ATP1A4, ATP1B1, ATP1B2, ATP1B3, FXYD2 [PMID 1309946, 1325650, 2430951, 2477373, 2559024, 2838329 and 51 more]; HCN4.
HCN4 catalyses a step that precedes the step catalysed by ABCC8, ALG10B, DLG1, KCNA5, KCND3, KCNE1, KCNE2, KCNH2, KCNIP2, KCNJ2, KCNJ3, KCNJ4, KCNJ5, KCNJ8, KCNK1, KCNQ1, SCN5A, SCNN1A, SCNN1B, SCNN1D, SCNN1G, SLC8A1, SNTA1, SNTB1, SNTB2; ABCC9, KCNJ11 [PMID 9023774, 9230439, 9452476, 9831708, 10025409, 10219239 and 55 more].
SLC8A1 catalyses a step that precedes the step catalysed by ATP1A1, ATP1A2, ATP1A3, ATP1A4, ATP1B1, ATP1B2, ATP1B3, FXYD2 [PMID 1374913, 2430951, 2477373, 2559024, 2838329, 8021246 and 12 more]; CACNA1C, CACNA2D2, CACNB1, TRPV5 [PMID 1309948, 1374913, 2457808, 2844759, 5961668, 6218823 and 54 more]; CACNA1G, CACNA1H, HCN4.
Each of ABCC8, ABCC9, KCNA5, KCND3, KCNE1, KCNE2, KCNH2, KCNIP2, KCNJ11, KCNJ2, KCNJ3, KCNJ4, KCNJ5, KCNJ8, KCNK1, KCNQ1 controls transport of the chemical potassium(1+) [PMID 9023774, 9230439, 9452476, 9831708, 10025409, 10219239 and 51 more].
Each of ALG10B, DLG1 controls transport of the chemical potassium(1+).
Each of ATP1A1, ATP1A2, ATP1A3, ATP1A4, ATP1B1, ATP1B2, ATP1B3 controls transport of the chemical sodium(1+) [PMID 2430951, 2477373, 2559024, 2838329, 8798450, 8918259 and 7 more]; potassium(1+) [PMID 2430951, 2477373, 2559024, 2838329, 8798450, 8833915 and 10 more].
Each of CACNA1C, CACNA2D2 controls transport of the chemical calcium(2+) [PMID 1309948, 2457808, 2844759, 5961668, 6218823, 7641683 and 63 more].
Each of CACNA1G, CACNA1H controls transport of the chemical calcium(2+).
Each of CACNB1, TRPV5 controls transport of the chemical calcium(2+) [PMID 1309948, 2457808, 2844759, 5961668, 6218823, 8107964 and 49 more].
FXYD2 controls transport of the chemical potassium(1+), sodium(1+) [PMID 2430951, 2477373, 2559024, 2838329, 8798450, 8918259 and 7 more].
HCN4 controls transport of the chemical sodium(1+); potassium(1+) [PMID 9023774, 9230439, 9452476, 9831708, 10025409, 10219239 and 51 more].
RYR2 controls transport of the chemical calcium(2+) [PMID 2298749, 2321095, 2536303, 7588753, 8809036, 9395096 and 10 more].
Each of SCN5A, SCNN1A, SCNN1B, SCNN1D, SCNN1G controls transport of the chemical sodium(1+) [PMID 1309946, 1325650, 7720699, 8626462, 8987816, 9037075 and 38 more].
SLC8A1 controls transport of the chemical calcium(2+), sodium(1+) [PMID 1374913, 8021246, 12406570, 20298697, 26421717].
Each of SNTA1, SNTB1, SNTB2 controls transport of the chemical sodium(1+).
Found in complexes with one another: ATP1A1, ATP1A2, ATP1A3, ATP1A4, ATP1B1, ATP1B2, ATP1B3, FXYD2 [PMID 14681455, 18075585, 19542013, 21228272, 25772291, 35803952 and 1 more].
Found in complexes with one another: ABCC8, ABCC9, KCNJ11, KCNJ8 [PMID 9182806, 9382894, 9488482, 9831708, 10194514, 14681455 and 6 more].
Found in complexes with one another: SCN5A, SNTA1, SNTB1, SNTB2 [PMID 14681455, 19899002, 29068540].
Found in complexes with one another: ALG10B, KCNE2, KCNH2 [PMID 10219239, 14681455].
Found in complexes with one another: CACNA1C, CACNA2D2, CACNB1.
Found in complexes with one another: CACNA1G, CACNA1H.
Found in complexes with one another: DLG1, KCNA5.
Found in complexes with one another: KCND3, KCNIP2.
Found in complexes with one another: KCNE1, KCNQ1 [PMID 12623297, 14681455, 20974964, 25037568].
Found in complexes with one another: KCNJ2, KCNJ4.
Found in complexes with one another: KCNJ3, KCNJ5 [PMID 9478984, 9765280, 14681455].
Found in complexes with one another: TPM1, TPM2.

Genes (45): ABCC8, ABCC9, ALG10B, ATP1A1, ATP1A2, ATP1A3, ATP1A4, ATP1B1, ATP1B2, ATP1B3, CACNA1C, CACNA1G, CACNA1H, CACNA2D2, CACNB1, DLG1, FXYD2, HCN4, KCNA5, KCND3, KCNE1, KCNE2, KCNH2, KCNIP2, KCNJ11, KCNJ2, KCNJ3, KCNJ4, KCNJ5, KCNJ8, KCNK1, KCNQ1, RYR2, SCN5A, SCNN1A, SCNN1B, SCNN1D, SCNN1G, SLC8A1, SNTA1, SNTB1, SNTB2, TPM1, TPM2, TRPV5
Small molecules (3): calcium(2+); potassium(1+); sodium(1+)

Pathway: Oxprenolol Action Pathway